A biochemical reaction

Equation:
Trimethylamine + Co(I) corrinoid protein <=> Dimethylamine + Methyl-Co(III) corrinoid protein

Compounds:
Dimethylamine (C00543, C2H7N)
Trimethylamine (C00565, C3H9N)
Methyl-Co(III) corrinoid protein (C06020, C20H3CoN4R21)
Co(I) corrinoid protein (C06021, C19CoN4R21)

Substrate-product pairs:
Dimethylamine / Trimethylamine (RC00732)
Methyl-Co(III) corrinoid protein / Co(I) corrinoid protein (RC01144)

Name of this reaction: trimethylamine:[Co(I) corrinoid protein] Co-methyltransferase
KEGG reaction R10016

Enzymes:
trimethylamine---corrinoid protein Co-methyltransferase (EC 2.1.1.250)

Orthologs:
trimethylamine---corrinoid protein Co-methyltransferase (mttB, K14083)

Comment:
subsequently R10000
specific for trimethylamine corrinoid protein

Cross-references:
RHEA: 39290
